# UDP-N-acetyl-2-amino-2-deoxy-alpha-D-glucuronate:NAD+ 3-oxidoreductase
KEGG reaction R10140

## Equation
UDP-N-acetyl-2-amino-2-deoxy-D-glucuronate + NAD+ <=> UDP-2-acetamido-2-deoxy-alpha-D-ribo-hex-3-uluronate + NADH + H+

## Compounds
  NAD+ (C00003, C21H28N7O14P2)
  NADH (C00004, C21H29N7O14P2)
  H+ (C00080, H)
  UDP-N-acetyl-2-amino-2-deoxy-D-glucuronate (C04573, C17H25N3O18P2)
  UDP-2-acetamido-2-deoxy-alpha-D-ribo-hex-3-uluronate (C20395, C17H23N3O18P2)

## Substrate-product pairs
  NAD+ / NADH (RC00001)
  UDP-N-acetyl-2-amino-2-deoxy-D-glucuronate / UDP-2-acetamido-2-deoxy-alpha-D-ribo-hex-3-uluronate (RC00182)

## Pathways
  Biosynthesis of various nucleotide sugars (map00541)
  Metabolic pathways (map01100)
  Biosynthesis of nucleotide sugars (map01250)

## Enzymes
  UDP-N-acetyl-2-amino-2-deoxyglucuronate dehydrogenase (EC 1.1.1.335)

## Orthologs
  UDP-N-acetyl-2-amino-2-deoxyglucuronate dehydrogenase (wbpB, K13016)
  UDP-N-acetyl-2-amino-2-deoxyglucuronate dehydrogenase (wlbA, bplA, K13020)

## Cross-references
  RHEA: 33582
